EC 7.4.2.14: ABC-type antigen peptide transporter (BRENDA) (part 2 of 2)

Momburg, F.; Armandola, E.; Post, M.; Hammerling, G. Residues in TAP2 peptide transporters controlling substrate specificity (1996), J. Immunol., 156, 1756-1763 .
Organisms: Rattus norvegicus
Protein: Tap1 (P36370), Tap2 (P36372) (subunits TAP1 and TAP2)
Natural substrates and products: ATP + H2O + antigen peptide[side 1] -> ADP + phosphate + antigen peptide[side 2]
Substrates and products: residues in TAP2 peptide transporters control the substrate specificity, overview. Iodinated peptides of the RYWANATRSX and TVDNKTRYX with X = different amino acids are used for peptide transport assays, overview
Cofactors: ATP
Metals and ions: Ca2+ (activates); Mg2+ (required)
Function: mapping of two short stretches in rat TAP2, with two polymorphic residues each, that essentially control the differential peptide transport observed for the rat alleles by constructing several hybrids between rat TAP2a and TAP2u and coexpressing them wmith rat TAPl in TAP-deficient T2 cells; physiological function (the transporter associated with Ag processing (TAP) translocates peptides from the cytosol into the endoplasmic reticulum lumen where they associate with MHC class I molecules)
Localisation: endoplasmic reticulum membrane
Variants: mapping of two short stretches in rat TAP2, with two polymorphic residues each, that essentially control the differential peptide transport observed for the rat alleles by constructing several hybrids between rat TAP2a and TAP2u and co-expressing them wmith rat TAPl in TAP-deficient T2 cells. The critical residues are located in putative cytoplasmic loops close to the membrane. Relation of diverse polymorphic residues TAP2 controlling substrate specificity to the membrane topology, overview
pH optimum: 7.2 (assay at)
Temperature optimum: 37 °C (assay at)
Cloning: genes TAP1 and TAP2, recombinant expression of chimeric rTAP2 molecules together with rTAPl in human TAP-deficient T2 cells. All hybrids are functional, the surface expression of HLA-B51 molecules on T2 cells is induced to comparable extents, indicating TAP-dependent peptide transport and class I loading. Peptide transport by T2 cells expressing wild-type rTAP2a, rTAP2u, or rTAP2 hybrids is analyzed
Names used: TAP; TAP1; TAP2; transporter associated with Ag processing

Leonhardt, R.; Keusekotten, K.; Bekpen, C.; Knittler, M. Critical role for the tapasin-docking site of TAP2 in the functional integrity of the MHC class I-peptide-loading complex (2005), J. Immunol., 175, 5104-5114 .
Organisms: Rattus norvegicus
Protein: Tap1 (P36370), Tap2 (P36372) (subunits TAP1 and TAP2)
Natural substrates and products: ATP + H2O + antigen peptide[side 1] -> ADP + phosphate + antigen peptide[side 2]
Cofactors: ATP
Metals and ions: Mg2+ (required)
Function: malfunction (TAP variants lacking the N domain in TAP2, but not in TAP1, build PLCs that fail to generate stable MHC I-peptide complexes. This correlates with a substantially reduced recruitment of accessory chaperones into the PLC demonstrating their important role in the quality control of MHC I loading. stable surface expression of MHC I can be rescued in post-endoplasmic reticulum compartments by a proprotein convertase-dependent mechanism. TAP mutant variants 1-2DELTAN and 2-1DELTAN show different effects on the quality control of Ag presentation); metabolism (critical role for the tapasin-docking site of TAP2 in the functional integrity of the MHC class I-peptide-loading complex. The translocation pathway of TAP opens out into a large endoplasmic reticulum lumenal cavity, confined by the membrane entry points of tapasin and MHC-I. Two lateral windows channel the antigenic peptides to MHC-I. Structures of PLC captured at distinct assembly states provide mechanistic insight into the recruitment and release of MHC-I. Molecular symbiosis of an ABC transporter and an endoplasmic reticulum chaperone network in MHC-I assembly, insight into the onset of the adaptive immune response. Assembled and nonassembled TAP1 uses different TMD subregions for tapasin binding); neither the N domain of TAP1 nor the N domain of TAP2 is required for ER-export and surface expression of MHC I; physiological function (the transporter associated with Ag processing (TAP) translocates antigenic peptides into the endoplasmic reticulum for binding onto MHC class I (MHC I) molecules. Tapasin organizes a peptide-loading complex (PLC) by recruiting MHC I and accessory chaperones to the N-terminal regions (N domains) of the TAP subunits TAP1 and TAP2. Tapasin, a type I transmembrane glycoprotein, is believed to play a key role in the formation of the PLC because it binds to MHC I molecules as well as to the transmembrane domains (TMDs) of the TAP subunits, TAP1 and TAP2. In the absence of tapasin, the stability of MHC I-peptide complexes is drastically reduced and the repertoire of surface-presented peptide Ags is altered, suggesting that tapasin acts as an editor that selects peptides for stable binding onto MHC I. TAP1 and TAP2 differ in the structural requirements for stable recruitment of accessory chaperones and the tapasin-docking site of TAP2 plays a pivotal role in the functional integrity of the PLC)
Localisation: endoplasmic reticulum membrane
Variants: generation of N-terminally truncated variants of TAP1 and TAP2 in combination with wild-type chains, as fusion proteins or as single subunits (TAP1-2DELTAN, and 2-1DELTAN. In the case of TD1/2DELTAN and TD1DELTAN/2DELTAN). TAP variants lacking the N domain in TAP2, but not in TAP1, form PLCs that are disturbed in the physical interaction with calreticulin (Crt), calnexin (Cnx), and ER60 and the quality control of MHC I loading. Head-to-tail-fusion of TAP chains allows stable expression of transporters lacking both N domains
Stability: tapasin stabilizes the enzyme, three tapasin docking sites in TAP cooperate to facilitate transporter stabilization and heterodimerization
Cloning: genes tap1 and tap2, recombinant coexpression of wild-type and mutant TAP1 and TAP2 subunits in human TAP-deficient T2 cells
Names used: TAP; TAP1; TAP2

Chang, S.; Lacaille, V.; Guttoh, D.; Androlewicz, M. Binding and transport of melanoma-specific antigenic peptides by the transporter associated with antigen processing (1996), Mol. Immunol., 33, 1165-1169 .
Organisms: Homo sapiens
Protein: TAP1 (Q03518), TAP2 (Q03519) (TAP1 and TAP2 subunits)
Natural substrates and products: ATP + H2O + antigen peptide[side 1] -> ADP + phosphate + antigen peptide[side 2]; some melanoma-specific epitopes are good substrates for TAP, while others are poor substrates for TAP. One of the epitopes derived from tyrosinase is transported into the endoplasmic reticulum (ER) in spite of being a poor competitor for reporter peptide transport and for peptide binding. Transport of melanoma epitopes which posess N-linked glycosylation sites, substrate specificity, overview
Substrates and products: ATP + H2O + AARAVFLAL[side 1] -> ADP + phosphate + AARAVFLAL[side 2]; ATP + H2O + AYGLDFYIL[side 1] -> ADP + phosphate + AYGLDFYIL[side 2]; ATP + H2O + EADPTGHSY[side 1] -> ADP + phosphate + EADPTGHSY[side 2]; ATP + H2O + EVDPIGHLY[side 1] -> ADP + phosphate + EVDPIGHLY[side 2]; ATP + H2O + LLDGTATLRL[side 1] -> ADP + phosphate + LLDGTATLRL[side 2]; ATP + H2O + MLLAVLYCL[side 1] -> ADP + phosphate + MLLAVLYCL[side 2]; ATP + H2O + QVPLRPMTYK[side 1] -> ADP + phosphate + QVPLRPMTYK[side 2]; ATP + H2O + SAYGEPRKL[side 1] -> ADP + phosphate + SAYGEPRKL[side 2]; ATP + H2O + YLEPGPVTA[side 1] -> ADP + phosphate + YLEPGPVTA[side 2]; ATP + H2O + YMDGTMSQV[side 1] -> ADP + phosphate + YMDGTMSQV[side 2]; ATP + H2O + YMNGTMSQV[side 1] -> ADP + phosphate + YMNGTMSQV[side 2]
Cofactors: ATP
Metals and ions: Mg2+ (required)
Inhibitors (-): AARAVFLAL; AYGLDFYIL; EADPTGHSY; EVDPIGHLY; LLDGTATLRL; MLLAVLYCL; QVPLRPMTYK; SAYGEPRKL; YLEPGPVTA; YMDGTMSQV; YMNGTMSQV
IC50: 0.0011 mM for AARAVFLAL (pH 7.3, 37°C, versus labeld QVPLRPMTYK-HSAB peptide); 0.0012 mM for QVPLRPMTYK (pH 7.3, 37°C, versus labeld QVPLRPMTYK-HSAB peptide); 0.0019 mM for LLDGTATLRL (pH 7.3, 37°C, versus labeld QVPLRPMTYK-HSAB peptide); 0.004 mM for SAYGEPRKL (pH 7.3, 37°C, versus labeld QVPLRPMTYK-HSAB peptide); 0.009 mM for AYGLDFYIL (pH 7.3, 37°C, versus labeld QVPLRPMTYK-HSAB peptide); 0.025 mM for YMNGTMSQV (pH 7.3, 37°C, versus labeld QVPLRPMTYK-HSAB peptide); 0.078 mM for YLEPGPVTA (pH 7.3, 37°C, versus labeld QVPLRPMTYK-HSAB peptide); 0.08 mM for EADPTGHSY (pH 7.3, 37°C, versus labeld QVPLRPMTYK-HSAB peptide); 0.1 mM for MLLAVLYCL (above, pH 7.3, 37°C, versus labeld QVPLRPMTYK-HSAB peptide); 0.1 mM for YMDGTMSQV (above, pH 7.3, 37°C, versus labeld QVPLRPMTYK-HSAB peptide); 0.1 mM for EVDPIGHLY (above, pH 7.3, 37°C, versus labeld QVPLRPMTYK-HSAB peptide)
Function: physiological function (binding and transport of melanoma-specific antigenic peptides by the transporter associated with antigen processing. The melanoma epitopes exhibit differential capacities to be transported by TAP in streptolysin O-permeabilized cells, as well as differential competition for peptide binding to TAP. The melanoma antigens follow distinct pathways for presentation, along the MHC class I pathway. The epitopes YMNGTMSQV and YMDGTMSQV are two forms of the same epitope derived from tyrosinase. The D form of the epitope is thought to arise from the conversion of asparagine to aspartic acid during enzymatic deglycosylation of the epitope. The competition by melanoma epitopes observed in permeabilized cells also occurs at the level of peptide binding to TAP, overview)
Localisation: endoplasmic reticulum membrane
Source tissue: melanoma cell
Names used: TAP; TAP1; TAP2; transporter associated with antigen processing

Momburg, F.; Tan, P. Tapasin - The keystone of the loading complex optimizing peptide binding by MHC class I molecules in the endoplasmic reticulum (2002), Mol. Immunol., 39, 217-233 .
Organisms: Homo sapiens, Mus musculus
Protein: TAP1 (Q03518), TAP2 (Q03519) (TAP1 and TAP2 subunits) [Homo sapiens]; Tap1 (P21958), Tap2 (P36371) (subunits TAP1 and TAP2) [Mus musculus]
Natural substrates and products: ATP + H2O + antigen peptide[side 1] -> ADP + phosphate + antigen peptide[side 2] [Mus musculus, Homo sapiens]
Cofactors: ATP [Mus musculus, Homo sapiens]
Metals and ions: Mg2+ (required) [Mus musculus, Homo sapiens]
Function: malfunction (class I polymorphism influences the HC-Tpn-TAP interaction) [Mus musculus, Homo sapiens]; metabolism (molecular complexes of the endoplasmic reticlum (ER) involved in the maturation and peptide loading of class I molecules. After biosynthesis into the ER membrane class I HC assembles with Cnx. ERp57 may facilitate disulfide bond oxidation in early HC. HC releases Cnx and assembles with beta2m and chaperone calreticulin (Crt), and subsequently (or simultaneously) binds to TAP1/TAP2 heterodimers through the assistance of tapasin (Tpn). ERp57 recruited by Tpn may isomerize HC disulfide bonds in the loading complex. Mouse class I molecules can remain associated with Cnx throughout their stay in the ER. In the absence of TAP, HC/beta2m-Crt-Tpn-(ERp57) complexes can assemble, albeit less efficiently. Upon binding of a suitable peptide, the trimeric HC/beta2m/peptide complex is released from ER chaperones and migrates to the cell surface. Intermediate TAP-associated complexes contain Tpn, ERp57, and Cnx. Cnx is released from maturing human TAP complexes. Tpn-dependent/HC-independent association of beta2m and Crt with TAP has also been described, but the precursor relationship to the mature loading complex is not established. Tpn stabilizes steady-state levels of TAP1/TAP2 and, thereby, increases TAP-dependent peptide supply. In TAP-deficient cells, the assembly of HC/beta2m with Crt and Tpn and also the assembly of ERp57 with beta2m or Crt is less productive than in the presence of TAP. Roles of TAP-associated and TAP-independent loading complexes, overview) [Mus musculus, Homo sapiens]; stabilization of TAP by the transmembrane domain of tapasin (Tpn) [Mus musculus, Homo sapiens]; physiological function (MHC class I molecules are loaded with peptides that mostly originate from the degradation of cytosolic protein antigens and are translocated across the endoplasmic reticulum (ER) membrane by the transporter associated with antigen processing (TAP). The ER-resident molecule tapasin (Tpn) is uniquely dedicated to tether class I molecules jointly with the chaperone calreticulin (Crt) and the oxidoreductase ERp57 to TAP. The transient association of class I molecules with Tpn and TAP is critically important for the stabilization of class I molecules and the optimization of the peptide cargo presented to cytotoxic T cells. The different functions of molecular domains of Tpn and the highly coordinated formation of the TAP-associated peptide loading complex. In the presence of TAP, the assembly machinery appears to be skewed towards the TAP-associated complex. This is indicated by elegant pulse-chase experiments with HeLa cells, where no HC/beta2m-Crt complexes are detected outside of assemblages with Tpn-ERp57-TAP. TAP strongly supports the assembly of the other components of the peptide loading complex) [Mus musculus, Homo sapiens]
Localisation: endoplasmic reticulum membrane [Mus musculus, Homo sapiens]
Source tissue: HeLa cell [Homo sapiens]
Variants: construction and analysis of a Tpn-deficient cell line 220.B8, phenotype, overview. Because peptide depletion by lactacystin induces a time-dependent decay of preexisting surface Kb/Db molecules on Tpn-/- cells, it can be concluded that Tpn deficiency does not override the need of peptide ligands for ER exit and surface expression of class I [Homo sapiens]; construction and analysis of mice harboring a disrupted tapasin (Tpn) gene, phenotype, overview. Tpn-/- mice demonstrate the importance of Tpn for the maturation of CD8+ T cells and their response to select class I-restricted antigens. Depending on the nature and the abundance of the antigen, antigen presentation can strongly be impaired in the absence of Tpn as a consequence of defective assembly of stable class I-peptide complexes and presumably also of the reduced TAP-mediated peptide transport [Mus musculus]
Stability: stabilization of TAP by the transmembrane domain of tapasin (Tpn) [Mus musculus, Homo sapiens]
Names used: TAP [Mus musculus, Homo sapiens]; TAP1 [Mus musculus, Homo sapiens]; TAP2 [Mus musculus, Homo sapiens]; transporter associated with antigen processing [Mus musculus, Homo sapiens]

Momburg, F.; Roelse, J.; Howard, J.; Butcher, G.; Haemmerling, G.; Neefjes, J. Selectivity of MHC-encoded peptide transporters from human, mouse and rat (1994), Nature, 367, 648-651 .
Organisms: Homo sapiens, Mus musculus, Mus musculus C57B1/6, Rattus norvegicus
Protein: TAP1 (Q03518), TAP2 (Q03519) (TAP1 and TAP2 subunits) [Homo sapiens]; Tap1 (P21958), Tap2 (P36371) (subunits TAP1 and TAP2) [Mus musculus, Mus musculus C57B1/6]; Tap1 (P36370), Tap2 (P36372) (TAP1 and TAP2 subunits) [Rattus norvegicus]
Natural substrates and products: ATP + H2O + antigen peptide[side 1] -> ADP + phosphate + antigen peptide[side 2] [Mus musculus, Homo sapiens, Rattus norvegicus, Mus musculus C57B1/6]
Substrates and products: ATP + H2O + antigen peptide[side 1] -> ADP + phosphate + antigen peptide[side 2] (the peptide series RYWANATRSX (R..X) and TVDNKTRXY (T..XY), are used, where X is one of the 20 amino acids indicated) [Mus musculus, Homo sapiens, Rattus norvegicus, Mus musculus C57B1/6]; substitution of the N- and C-terminal and the penultimate amino-acid residues of model peptides to show that these residues influence the efficiency of transport. Human TAP translocates peptides with hydrophobic and basic C termini. The C-terminal amino acid of peptides is crucial for the binding to various MHC class I molecules. Substrate specificity, overview [Homo sapiens]; substitution of the N- and C-terminal and the penultimate amino-acid residues of model peptides to show that these residues influence the efficiency of transport. Mouse TAP prefers peptides with hydrophobic C-termini. The C-terminal amino acid of peptides is crucial for the binding to various MHC class I molecules. Substrate specificity, overview [Mus musculus, Mus musculus C57B1/6]; substitution of the N- and C-terminal and the penultimate amino-acid residues of model peptides to show that these residues influence the efficiency of transport. The rat MHC class I molecule, RTI A, suggests a specific conveyance of peptides by rat TAPI-TAP2. Rat TAPa translocate peptides with hydrophobic and basic C termini, whereas rat TAPu prefers peptides with hydrophobic C-termini. The C-terminal amino acid of peptides is crucial for the binding to various MHC class I molecules. Substrate specificity, overview [Rattus norvegicus]
Cofactors: ATP [Mus musculus, Homo sapiens, Rattus norvegicus]
Metals and ions: Mg2+ (required) [Mus musculus, Homo sapiens, Rattus norvegicus]
Function: evolution (human TAP and rat TAPa translocate peptides with hydrophobic and basic C termini, whereas mouse TAP and rat TAPu prefer peptides with hydrophobic C-termini. This pattern correlates with the predominant peptide binding profiles of mouse and human class I molecules) [Mus musculus, Homo sapiens, Rattus norvegicus]; malfunction (defects in the genes encoding TAPI or TAP2 account for impaired class I assembly and antigen presentation in several human cell lines) [Homo sapiens]; malfunction (defects in the genes encoding TAPI or TAP2 account for impaired class I assembly and antigen presentation in several rodent cell lines) [Mus musculus, Rattus norvegicus]; physiological function (major histocompatibility complex (MHC) class I molecules present peptides from degraded intracellular antigens to CDS+ T-cells. These peptides are translocated in an ATP-dependent fashion into the lumen of the endoplasmic reticulum (ER) for binding to class I molecules by means of the MHC-encoded transporters associated with antigen processing (TAP). Subunits TAPI and TAP2 are members of a family of proteins containing an ATP-binding cassette and form heterodimers (TAP) in the ER membrane. Not only do MHC class I molecules select peptides according to their binding motifs, but also there is some pre-selection by the transporters) [Mus musculus, Homo sapiens, Rattus norvegicus]
Localisation: endoplasmic reticulum membrane [Mus musculus, Homo sapiens, Rattus norvegicus]
Source tissue: B-lymphoblastoid cell [Homo sapiens]; LCL-721 cell [Homo sapiens]; RMA cell [Mus musculus]; T-lymphocyte [Mus musculus]; T1 cell [Homo sapiens]
Cloning: recombinant expression of rat TAP1, TAP2a, and TAP2u in human TAP1-TAP2-deficient mutant cell line T2 [Rattus norvegicus]
Names used: TAP [Mus musculus, Homo sapiens, Rattus norvegicus]; TAP1 [Mus musculus, Homo sapiens, Rattus norvegicus]; TAP2 [Mus musculus, Homo sapiens, Rattus norvegicus]; TAPI-TAP2 [Mus musculus, Homo sapiens, Rattus norvegicus]; TAPI-TAP2 transporter [Mus musculus, Homo sapiens, Rattus norvegicus]

Blees, A.; Januliene, D.; Hofmann, T.; Koller, N.; Schmidt, C.; Trowitzsch, S.; Moeller, A.; Tampe, R. Structure of the human MHC-I peptide-loading complex (2017), Nature, 551, 525-528 .
Organisms: Homo sapiens
Protein: TAP1 (Q03518), TAP2 (Q03519) (TAP1 and TAP2 subunits)
Function: metabolism (the peptide-loading complex (PLC) is a transient, multisubunit membrane complex in the endoplasmic reticulum that is essential for establishing a hierarchical immune response. The PLC coordinates peptide translocation into the endoplasmic reticulum with loading and editing of major histocompatibility complex class I (MHC-I) molecules. After final proofreading in the PLC, stable peptide-MHC-I complexes are released to the cell surface to evoke a T-cell response against infected or malignant cells. Sampling of different MHC-I allomorphs requires the precise coordination of seven different subunits in a single macromolecular assembly, including the transporter associated with antigen processing (TAP1 and TAP2, jointly referred to as TAP), the oxidoreductase ERp57, the MHC-I heterodimer, and the chaperones tapasin and calreticulin. Molecular organization of and mechanistic events taking place in the PLC. Two endoplasmic reticulum-resident editing modules composed of tapasin, calreticulin, ERp57, and MHC-I are centred around TAP in a pseudo-symmetric orientation. A multivalent chaperone network within and across the editing modules establishes the proofreading function at two lateral binding platforms for MHC-I molecules); isolation of human PLC from Burkitt's lymphoma cells using an engineered viral inhibitor as bait and determination of the structure of native PLC by electron cryo-microscopy, overview
Localisation: endoplasmic reticulum membrane
Source tissue: Burkitt lymphoma cell
Names used: TAP; TAP1; TAP2; transporter associated with antigen processing

Zhu, K.; Wang, J.; Zhu, J.; Jiang, J.; Shou, J.; Chen, X. p53 induces TAP1 and enhances the transport of MHC class I peptides (1999), Oncogene, 18, 7740-7747 .
Organisms: Homo sapiens
Protein: TAP1 (Q03518) (TAP1 subunit)
Natural substrates and products: ATP + H2O + antigen peptide[side 1] -> ADP + phosphate + antigen peptide[side 2]
Cofactors: ATP
Metals and ions: Mg2+ (required)
Function: metabolism (p53 induces TAP1 and enhances the transport of MHC class I peptides. Since more than 50% of tumors have a dysfunctional p53, evasion of tumor surveillance by tumor cells may be linked to loss of p53 function. TAP1 is strongly induced by p53 and DNA-damaging agents through a p53-responsive element. p73, which is homologous to p53, is capable of inducing TAP1 and cooperates with p53 to activate TAP1. By inducing TAP1, p53 enhances the transport of MHC class I peptides and expression of surface MHC-peptide complexes, and cooperates with interferon gamma to activate the MHC class I pathway. Tumor surveillance may be a mechanism by which p53 and/or p73 function as tumor suppressors. The tumor-derived p53 mutant p53(R249S) is defective in transactivation. TAP1, but no other components in the MHC class I pathway, is induced by p53); physiological function (the transporter associated with antigen processing (TAP) 1 is required for the major histocompatibility complex (MHC) class I antigen presentation pathway, which plays a key role in host tumor surveillance. Since more than 50% of tumors have a dysfunctional p53, evasion of tumor surveillance by tumor cells may be linked to loss of p53 function. TAP1 is strongly induced by p53 and DNA-damaging agents through a p53-responsive element. p73, which is homologous to p53, is capable of inducing TAP1 and cooperates with p53 to activate TAP1. By inducing TAP1, p53 enhances the transport of MHC class I peptides and expression of surface MHC-peptide complexes, and cooperates with interferon gamma to activate the MHC class I pathway)
Expression: up-regulated (p53 and p73 induce TAP1 and enhance the transport of MHC class I peptides. TAP1 is strongly induced by p53 and DNA-damaging agents through a p53-responsive element. p73, which is homologous to p53, is capable of inducing TAP1 and cooperates with p53 to activate TAP1. Both TAP1 and p21 are induced in cells containing wild-type p53 when treated with camptothecin. TAP1 is induced by DNA damage. p53 is required for the increased expression of TAP1 protein in RKO cells by DNA damage. p53 can activate TAP1 independently of p21. TAP1 is not induced in p53-null-like HCT-116-E6 cells. Mutants p53(V143A), p53(R175H), p53(R249S), and p53(R273H), as well as mutant p73alpha292 are incapable of activating TAP1. IFNgamma is a potent inducer of TAP1, most efficiently at 15 U/ml. Identification of a specific p53-responsive element in the TAP1 gene located approximately 300 nucleotides downstream of the TAP1 transcription start site. This sequence (ggg cttg g*cc ctgccg gga cttg cct) has only one mismatch (G* instead of C/T) to the consensus p53-binding site)
Localisation: endoplasmic reticulum membrane
Source tissue: 80S14 cell; carcinoma cell; colorectal cancer cell; HCT-116 cell; LNCaP cell; LS-174T cell; MCF-7 cell; RKO cell; WI-38 cell
Variants: TAP1-Fluc is cotransfected into H-1299 cells with pcDNA3 or a vector that expresses wild-type p73alpha or p73beta. The fold increase in relative luciferase activity is calculated. TAP1-Fluc is co-transfected into H1299 cells with 5 mg of pcDNA3 or a vector that expresses p53(V143A), p53(R175H), p53(R249S), or p53(R273H). p53 mutants are unable to increase the luciferase activity for TAP1-Fluc
Names used: peptide transporter; TAP 1; TAP1; transporter associated with antigen processing 1

Bahram, S.; Arnold, D.; Bresnahan, M.; Strominger, J.; Spies, T. Two putative subunits of a peptide pump encoded in the human major histocompatibility complex class II region (1991), Proc. Natl. Acad. Sci. USA, 88, 10094-10098 .
Organisms: Homo sapiens
Protein: TAP1 (Q03518), TAP2 (Q03519) (TAP1 and TAP2 subunits)
Natural substrates and products: ATP + H2O + antigen peptide[side 1] -> ADP + phosphate + antigen peptide[side 2]
Cofactors: ATP (both, TAP1 and TAP2, contain a highly conserved ATP-binding fold)
Metals and ions: Mg2+ (required)
Function: evolution (the peptide supply factors, PSF1 and PSF2, are members of the multidrug-resistance family of transporters. They share 25% homology in a hydrophobic domain with a tentative number of eight membrane-spanning segments. The C-terminal 25 amino acids are entirely unrelated. close evolutionary relationship between PSF1 and PSF2 (TAP1 and TAP2)); malfunction (some allelic variants of PSFI and/or PSF2 can restrict antigen presentation and are related to several autoimmune diseases that are associated with genes in the MHC class II region); physiological function (the peptide supply factors, PSF1 and PSF2, are members of the multidrug-resistance family of transporters and may pump cytosolic peptides into the membrane-bound compartment where class I molecules assemble. Coregulation of PSFI and PSF2 by gamma interferon. They have a common role in peptide-loading of class I molecules)
Localisation: endoplasmic reticulum membrane (TAP1 and TAP2 contain a hydrophobic domain with a tentative number of eight membrane-spanning segments. Location of PSF1 is in the ER membrane, with the hydrophilic ATP-binding fold facing the cytosol. Potential N-glycosylation sites likely to be exposed to the ER lumen are present in PSF1 at the positions 250, 279, and 302 but are missing in PSF2); enzyme membrane topology, hydropathy profiles of PSF2 and PSF1, overview
Source tissue: B-lymphocyte; carcinoma cell; epithelial cell; fibroblast; G-292 cell; HeLa cell; HL-60 cell; HPB-ALL cell; HT-1080 cell; intestine-407 cell; LCL721 cell; MOLT-13 cell; MOLT-4 cell; monocyte; TAP1 and TAP2 expression analysis and profiles, overview; MRC-5 cell; promyelocyte; RAJI cell; T-lymphocyte; U-937 cell
Post-translational modification: glycoprotein (potential N-glycosylation sites likely to be exposed to the ER lumen are present in PSF1 at the positions 250, 279, and 302 but are missing in PSF2)
Subunits: heterodimer
Cloning: genes TAP1 and TAP2, or PSF1 and PSF2, DNA and amino acid sequence determination and analysis, PSF2 is identified 10 kb from PSFI, near the class I DOB gene, sequence comparisons
Names used: antigen peptide transporter 2 (UniProt); APT2 (UniProt); peptide pump; peptide supply factor; PSF1; PSF2; TAP; TAP1; TAP2